YPL245W (SGD:S000006166)
GO-CAM causal activity model. Organism: Saccharomyces cerevisiae S288C.

Annotated activities:
- YPL245W has no recorded biological process [no data found: GO_REF:0000015]
- YPL245W has no recorded molecular function [no data found: GO_REF:0000015]
Other statements:
- YPL245W (located in cytoplasm) [high throughput direct assay: PMID 14562095]
- YPL245W (located in nucleus) [high throughput direct assay: PMID 14562095]